Modafinil (JAN/USP/INN)
KEGG drug D01832
Also called: Provigil (TN)

## Properties
* Formula: C15H15NO2S
* Exact mass: 273.0824
* Mol weight: 273.35

## Efficacy
* Stimulant (central)

## Diseases
* Narcolepsy

## Metabolism
* Enzyme: CYP3A4

## Interactions
* CYP inhibition: CYP2C9, CYP2C19
* CYP induction: CYP1A2, CYP2B6, CYP3A4

## Class
* Neuropsychiatric agent
* DG01971  Agents for narcolepsy
* Metabolizing enzyme substrate
* DG01633  CYP3A/CYP3A4 substrate
* DG02913  CYP3A4 substrate
* Metabolizing enzyme inhibitor
* DG01643  CYP2C9 inhibitor
* DG01933  CYP2C19 inhibitor
* Metabolizing enzyme inducer
* DG01637  CYP1A2 inducer
* DG02891  CYP2B6 inducer
* DG02853  CYP3A/CYP3A4 inducer
* DG01635  CYP3A4 inducer

## Products
* MODAFINIL (A-S Medication Solutions), MODAFINIL (A-S Medication Solutions), MODAFINIL (Actavis Pharma), MODAFINIL (Alembic Pharmaceuticals), MODAFINIL (Alembic Pharmaceuticals Limited), MODAFINIL (American Health Packaging), MODAFINIL (Aphena Pharma Solutions - Tennessee), MODAFINIL (Apotex Corp.), MODAFINIL (Aurobindo Pharma Limited), MODAFINIL (AvKARE), MODAFINIL (AvPAK), MODAFINIL (Bryant Ranch Prepack), MODAFINIL (Bryant Ranch Prepack), MODAFINIL (Bryant Ranch Prepack), MODAFINIL (Bryant Ranch Prepack), MODAFINIL (Bryant Ranch Prepack), MODAFINIL (Bryant Ranch Prepack), MODAFINIL (CIMA LABS), MODAFINIL (Cadila Healthcare Limited), MODAFINIL (Heritage Pharmaceuticals Inc. d/b/a Avet Pharmaceuticals), MODAFINIL (Major Pharmaceuticals), MODAFINIL (Major Pharmaceuticals), MODAFINIL (NuCare Pharmaceuticals), MODAFINIL (OrchidPharma), MODAFINIL (Preferred Pharmaceuticals), MODAFINIL (Preferred Pharmaceuticals), MODAFINIL (Proficient Rx LP), MODAFINIL (Proficient Rx LP), MODAFINIL (Quality Care Products), MODAFINIL (Rising Health), MODAFINIL (Viona Pharmaceuticals)

## Classification
* Anatomical Therapeutic Chemical (ATC) classification > N NERVOUS SYSTEM > N06 PSYCHOANALEPTICS > N06B PSYCHOSTIMULANTS, AGENTS USED FOR ADHD AND NOOTROPICS > N06BA Centrally acting sympathomimetics > N06BA07 Modafinil
* USP drug classification > Sleep Disorder Agents > Wakefulness Promoting Agents > Modafinil
* Therapeutic category of drugs in Japan > 1  Agents affecting nervous system and sensory organs > 11  Agents affecting central nervous system > 117  Psychotropics > 1179  Others
* Drug groups > Neuropsychiatric agent > DG01971  Agents for narcolepsy
* Drug groups > Metabolizing enzyme substrate > DG01633  CYP3A/CYP3A4 substrate > DG02913  CYP3A4 substrate
* Drug groups > Metabolizing enzyme inhibitor > DG01643  CYP2C9 inhibitor
* Drug groups > Metabolizing enzyme inhibitor > DG01933  CYP2C19 inhibitor
* Drug groups > Metabolizing enzyme inducer > DG01637  CYP1A2 inducer
* Drug groups > Metabolizing enzyme inducer > DG02891  CYP2B6 inducer
* Drug groups > Metabolizing enzyme inducer > DG02853  CYP3A/CYP3A4 inducer > DG01635  CYP3A4 inducer
* New drug approvals in Japan [br08318.html] > Drugs with new active ingredients
* Drug metabolizing enzymes and transporters [br08309.html] > Drug metabolizing enzymes
* Pharmacogenomic biomarkers [br08341.html] > Polymorphisms and mutations affecting drug response
* Narcotics and psychotropics in Japan [br08308.html] > Psychotropics by Cabinet order Article 3 (78 substances)

## Comment
* Treatment of narcolepsy and hypersomnia
* Therapeutic category: 1179
* ATC code: N06BA07
* Product: D01832<JP/US>

## Cross-references
* CAS: 68693-11-8
* PubChem: 7848894
* LigandBox: D01832
* NIKKAJI: J33.118J
